Avpi1 (MGI:MGI:1916784)
Organism: Mus musculus
Type: Gene Ontology causal activity model

Annotated activities:
- Avpi1 has no recorded molecular function [no data found: GO_REF:0000015]
- Avpi1 acts causally upstream of or within positive regulation of MAPK cascade [direct assay: PMID 12356727]
Other statements:
- Avpi1 has no recorded location [no data found: GO_REF:0000015]